Organism: Streptomyces griseoviridis

Member: L-proline trans-4-hydroxylase, UniProt R9UTQ8, EC 1.14.11.57
  L-proline + 2-oxoglutarate + O2 = trans-4-hydroxy-L-proline + succinate + CO2 [RHEA:51508] PMID:8546682, PMID:6324794
  Cofactors: Fe(2+)
  Regulation: Competitively inhibited by pyridine-2,4-dicarboxylate (PubMed:8546682). Inhibited by diethyl pyrocarbonate (DEPC), 3,4-dihydroxybenzoate, pyridine-2,5-dicarboxylate, alpha,alpha'-dipyridyl, and some metal ions such as Co(2+) and Zn(2+) (PubMed:6324794, PubMed:8546682).
  Evidence for the pathway: curator inference (PMID:8546682)

Pathway: Antibiotic biosynthesis in Streptomyces griseoviridis.
